# Cytokinetic bridge;Plasma membrane
Organism: Homo sapiens
Source: HPA subcellular, additional location

Members (2):
CAPSL, PHLDB1